nicotinamide-beta-riboside
Rattus norvegicus, Comparative Toxicogenomics Database, MeSH C018613

Effects on cell and tissue processes:
- [Cisplatin affects regulation of metabolic process] which results in decreased abundance of nicotinamide-beta-riboside, in Kidney (PMID 31926187)
